MNXR102620: EX phdca LPAREN e RPAREN

Reaction: Phenol palmitic acid [side 1] = Phenol palmitic acid [side 2]
Mass and charge balanced. Transport between compartments.
Compounds:
- Phenol palmitic acid (MNXM7638; biggM:phdca)

The same reaction in each source database:
- BiGG EX_phdca_e (EX phdca LPAREN e RPAREN): Phenol palmitic acid [model boundary] = Phenol palmitic acid [extracellular]
- BiGG PHDCAt: Phenol palmitic acid [cytosol] = Phenol palmitic acid [extracellular]
- ModelSEED rxn10819 (phenol palmitic acid via diffusion (extracellular); PHDCAt; phenol palmitic acid via diffusion): phenol palmitic acid [outside] = phenol palmitic acid [inside]
